D-glucarate degradation II

Organisms with evidence: Acinetobacter sp. ADP1, Agrobacterium fabrum C58, Agrobacterium tumefaciens, Delftia acidovorans, Pseudomonas putida, Pseudomonas sp., Pseudomonas syringae
Source: MetaCyc

Identifier: PWY-6499
Pathway class: D-Glucarate Degradation
Part of: superpathway of microbial D-galacturonate and D-glucuronate degradation
Linked pathways: 2-oxoglutarate -> TCA cycle I (prokaryotic)
Expected taxonomic range: Bacteria
Key reactions: D-glucarate dehydratase
References: PMID 18364348, 4311826

Summary:
General Background

D-glucarate is a naturally occurring dicarboxylate that can be used by some species of bacteria. Enterobacteria such as Escherichia coli and Klebsiella aerogenes utilize it by a different pathway than the one shown here (see pathway D-glucarate degradation I). Both pathways start with a dehydratase that produces 5-dehydro-4-deoxy-D-glucarate [PMID 4311826]. Some bacteria possess an inducible uronate dehydrogenase that catalyzes the conversion of D-glucuronate to D-glucarate as shown in the pathway link. Although the genes in the pathway shown here remain uncharacterized in most of the organisms listed, more recent work in Acinetobacter sp. ADP1 (previously known as Acinetobacter baylyi ADP1) identified the genes involved in this pathway and pathway D-galactarate degradation II, including a D-glucararte/D-galactarate permease [PMID 18364348].

About This Pathway

In Acinetobacter sp. ADP1 genes encoding enzymes for the degradation of D-glucarate and galactarate were identified by mutant analysis and complementation studies and the recombinant gene products were characterized. Intermediates in the pathway were identified by LC/MS [PMID 18364348]. Genes included a D-glucarate/D-galactarate permease; separate, specific dehydratases for D-glucarate and galactarate; a 5-dehydro-4-deoxy-D-gluccarate dehydratase; and a 2-oxoglutarate semialdehyde dehydrogenase (also see pathway D-galactarate degradation II). The 2-oxoglutarate (α-ketoglutarate) produced in the pathway can be metabolized in the TCA cycle I (prokaryotic) as shown in the pathway link, or used in many other pathways.

Steps:
1. D-glucarate => 5-dehydro-4-deoxy-D-glucarate + H2O (EC 4.2.1.40; GLUCARDEHYDRA-RXN)
   enzyme: D-glucarate dehydratase [Pseudomonas putida], encoded by gudD (P42206); cofactors: Mg2+
   enzyme: D-glucarate dehydratase [Acinetobacter sp. ADP1], encoded by gudD (ACIAD0128)
   enzyme: D-glucarate dehydratase [Escherichia coli], encoded by gudD (b2787); cofactors: Mg2+; inhibited by galactarate, xylarohydroxamate (competitive), Co2+, Mn2+, D-idarate, 4-deoxy-D-glucarate (competitive), p-chloromercuriphenylsulfonate, L-tartrate; located in cytosol
2. H+ + 5-dehydro-4-deoxy-D-glucarate => CO2 + H2O + 2,5-dioxopentanoate (EC 4.2.1.41; 4.2.1.41-RXN)
   enzyme: 5-dehydro-4-deoxy-D-glucarate dehydratase [Acinetobacter sp. ADP1], encoded by kdgD (ACIAD0130)
   enzyme: 5-dehydro-4-deoxy-D-glucarate dehydratase, gene not recorded; inhibited by iodoacetamide, iodoacetate, p-chloromercuriphenylsulfonate
3. 2,5-dioxopentanoate + H2O + NADP+ => 2-oxoglutarate + NADPH + 2 H+ (EC 1.2.1.26; 25-DIOXOVALERATE-DEHYDROGENASE-RXN)
   enzyme: α-ketoglutarate semialdehyde dehydrogenase [Haloferax volcanii], encoded by HVO_B0039
   enzyme: 2,5-dioxovalerate dehydrogenase [Caulobacter crescentus], encoded by xylA (A0A0H3C801)
   enzyme: 2,5-dioxopentanoate dehydrogenase [Sulfolobus solfataricus], encoded by dopDH (SSO3117)
   enzyme: α-ketoglutaric semialdehyde dehydrogenase, encoded by lhpG (Q88NF5)
   enzyme: α-ketoglutarate semialdehyde dehydrogenase [Acinetobacter sp. ADP1], encoded by ACIAD0131

Genes (7): gudD, kdgD, HVO_B0039, xylA, dopDH, lhpG, ACIAD0131
